# KCNN4
Type: protein
Organism: Homo sapiens
Identifier: O15554
Protein name: Intermediate conductance calcium-activated potassium channel protein 4

Curated causal relations that act on it:
Naphtho[1,2-d]thiazol-2-amine (chemical) up-regulates the activity of KCNN4 by chemical activation.
  Evidence (PMID 18955585; Homo sapiens, HEK-293 cell): Here, we used the neuroprotectant riluzole as a template for the design of KCa2/3 channel activators that are potent enough for in vivo studies. Of a library of 41 benzothiazoles, we identified 2 compounds, anthra[2,1-d]thiazol-2-ylamine (SKA-20) and naphtho[1,2-d]thiazol-2-ylamine (SKA-31), which are 10 to 20 times more potent than riluzole and activate KCa2.1 with EC50 values of 430 nM and 2.9 μM, KCa2.2 with an EC50 value of 1.9 μM, KCa2.3 with EC50 values of 1.2 and 2.9 μM, and KCa3.1 with EC50 values of 115 and 260 nM.

Riluzole (chemical) up-regulates the activity of KCNN4 by chemical activation.
  Evidence (PMID 18955585; Homo sapiens): Here, we used the neuroprotectant riluzole as a template for the design of KCa2/3 channel activators that are potent enough for in vivo studies. Of a library of 41 benzothiazoles, we identified 2 compounds, anthra[2,1-d]thiazol-2-ylamine (SKA-20) and naphtho[1,2-d]thiazol-2-ylamine (SKA-31), which are 10 to 20 times more potent than riluzole and activate KCa2.1 with EC50 values of 430 nM and 2.9 μM, KCa2.2 with an EC50 value of 1.9 μM, KCa2.3 with EC50 values of 1.2 and 2.9 μM, and KCa3.1 with EC50 values of 115 and 260 nM.

TRAM-34 (chemical) up-regulates KCNN4 by chemical activation.
  Evidence (Other; Homo sapiens; Selleck)

NME2 (Nucleoside diphosphate kinase B) up-regulates KCNN4 by phosphorylation at His358 (FRQVRLKhRKLREQV).
  Evidence (PMID 17157250; Homo sapiens): Ndpk-b directly binds and activates kca3.1 by phosphorylating histidine 358 in the carboxyl terminus of kca3.1
  Evidence (PMID 18796614; Homo sapiens): We previously showed that nucleoside diphosphate kinase beta (ndpk-b), a mammalian histidine kinase, is required for kca3.1 channel activation in human cd4 t lymphocytes.

clotrimazole (chemical) down-regulates the activity of KCNN4 by chemical inhibition.
  Evidence (PMID 9730970; Homo sapiens, HEK-293 cell): IK was blocked by the classical inhibitors of the Gardos channel charybdotoxin (IC50 28 nM) and clotrimazole (IC50 153 nM) as well as by nitrendipine (IC50 27 nM), Stichodactyla toxin (IC50 291 nM), margatoxin (IC50 459 nM), miconazole (IC50 785 nM), econazole (IC50 2.4 microM), and cetiedil (IC50 79 microM). Finally, 1-ethyl-2-benzimidazolinone, an opener of the T84 cell IK channel, activated hIK with an EC50 of 74 microM.

nitrendipine (chemical) down-regulates the activity of KCNN4 by chemical inhibition.
  Evidence (PMID 9730970; Homo sapiens): IK was blocked by the classical inhibitors of the Gardos channel charybdotoxin (IC50 28 nM) and clotrimazole (IC50 153 nM) as well as by nitrendipine (IC50 27 nM), Stichodactyla toxin (IC50 291 nM), margatoxin (IC50 459 nM), miconazole (IC50 785 nM), econazole (IC50 2.4 microM), and cetiedil (IC50 79 microM). Finally, 1-ethyl-2-benzimidazolinone, an opener of the T84 cell IK channel, activated hIK with an EC50 of 74 microM.

PHPT1 (14 kDa phosphohistidine phosphatase) down-regulates the activity of KCNN4 by dephosphorylation at His358 (FRQVRLKhRKLREQV).
  Evidence (PMID 18796614; Homo sapiens): We now show that the mammalian protein histidine phosphatase (PHPT-1) directly binds and inhibits KCa3.1 by dephosphorylating histidine 358 on KCa3.1. Overexpression of wild-type, but not a phosphatase dead, PHPT-1 inhibited KCa3.1 channel activity.

PRKACA (cAMP-dependent protein kinase catalytic subunit alpha) down-regulates the activity of KCNN4 by phosphorylation at Ser334 (KHTRRKEsHAARRHQ).
  Evidence (PMID 25274816; Homo sapiens, HEK-293 cell): Mutating the single PKA site (S334A) in human KCa3.1 abolished the PKA-dependent regulation. CaM-affinity chromatography showed that CaM binding to KCa3.1 was decreased by PKA-dependent phosphorylation of S334, and this regulation was absent in the S334A mutant.The results above indicate that PKA activation led to a phosphorylation event that inhibited KCa3.1 channel activity